Ligand: BOC
Organism: Homo sapiens
Protein name: Brother of CDO

Receptors in cell-cell communication lists:
- LILRA6 (Leukocyte immunoglobulin-like receptor subfamily A member 6): listed by Cellinker (via LIANA), NicheNet v2
- PTCH1 (Protein patched homolog 1): listed by NicheNet v2
- PTCH1+SMO: listed by OmniPath ligrecextra; stimulation
- PTCH2 (Protein patched homolog 2): listed by NicheNet v2
- PTCH2+SMO: listed by OmniPath ligrecextra; stimulation
- SHH (Sonic hedgehog protein): listed by HPMR (via LIANA); most lists have ligand and receptor the other way round
- SMO (Protein smoothened): listed by NicheNet v2